Reaction: UDP (MNXM1102128) + 1-18:2-2-16:0-digalactosyldiacylglycerol (MNXM9562) = UDP-alpha-D-galactose (MNXM1104754) + 1-18:1-2-16:2-monogalactosyldiacylglycerol (MNXM7972)
Not balanced or not checked.
Compounds:
- UDP (MNXM1102128; chebi:58223), C9H11N2O12P2, charge -3, SMILES O=C1C=CN([C@@H]2O[C@H](COP(=O)([O-])OP(=O)([O-])[O-])[C@@H](O)[C@H]2O)C(=O)N1
- 1-18:2-2-16:0-digalactosyldiacylglycerol (MNXM9562; metacycM:CPD-8161), C49H88O15, charge 0, SMILES CCCCC/C=C\C/C=C\CCCCCCCC(=O)OC[C@H](CO[C@@H]1O[C@H](CO[C@@H]2O[C@H](CO)[C@H](O)[C@H](O)[C@H]2O)[C@H](O)[C@H](O)[C@H]1O)OC(=O)CCCCCCCCCCCCCCC
- UDP-alpha-D-galactose (MNXM1104754; chebi:66914), C15H22N2O17P2, charge -2, SMILES O=C1C=CN([C@@H]2O[C@H](COP(=O)([O-])OP(=O)([O-])O[C@H]3O[C@H](CO)[C@H](O)[C@H](O)[C@H]3O)[C@@H](O)[C@H]2O)C(=O)N1
- 1-18:1-2-16:2-monogalactosyldiacylglycerol (MNXM7972; metacycM:CPD-8077), C43H76O10, charge 0, SMILES CCCCC/C=C\C/C=C\CCCCCC(=O)O[C@H](COC(=O)CCCCCCC/C=C\CCCCCCCC)CO[C@@H]1O[C@H](CO)[C@H](O)[C@H](O)[C@H]1O

The same reaction in each source database:
- ModelSEED: UDP-galactose + 2 H+ + 1-(9Z-octadecenoyl)-2-(7Z,10Z-hexadecadienoyl)-3-O-beta-D-galactosyl-sn-glycerol = UDP + 1-18:2-2-16:0-digalactosyldiacylglycerol

Names: Digalactosyldiacylglycerol synthase; RXN-1225.c.chlamyexp.CPD-8077_CPD-8161; digalactosyldiacylglycerol synthase
EC numbers: 2.4.1.241 (digalactosyldiacylglycerol synthase)
Source identifiers: ModelSEED rxn38950
MetaNetX MNXR182640
